hentriaconta-3,6,9,12,15,19,22,25,28-nonaene biosynthesis (MetaCyc pathway; reactions matched in BKMS-react)

1. hexadeca-4,7,10,13-tetraene-1-oyl-CoA + H2O = (6Z,9Z,12Z,15Z)-3-oxo-2-[(2Z,5Z,8Z,11Z)-tetradeca-2,5,8,11-tetraen-1-yl]octadeca-6,9,12,15-tetraenoate + coenzyme A + H+
   enzyme: acyl-CoA:acyl-CoA alkyltransferase (EC 2.3.3.20)
   note: natural substrates
   ids: MetaCyc RXN-18560
2. (6Z,9Z,12Z,15Z)-3-hydroxy-2-[(2Z,5Z,8Z,11Z)-tetradeca-2,5,8,11-tetraen-1-yl]octadeca-6,9,12,15-tetraenoate + NADP+ = (6Z,9Z,12Z,15Z)-3-oxo-2-[(2Z,5Z,8Z,11Z)-tetradeca-2,5,8,11-tetraen-1-yl]octadeca-6,9,12,15-tetraenoate + NADPH + H+
   enzyme: 2-alkyl-3-oxoalkanoate reductase (EC 1.1.1.412)
   note: natural substrates
   ids: MetaCyc RXN-18561
3. (6Z,9Z,12Z,15Z)-3-hydroxy-2-[(2Z,5Z,8Z,11Z)-tetradeca-2,5,8,11-tetraen-1-yl]octadeca-6,9,12,15-tetraenoate + ATP = 3-[(3Z,6Z,9Z,12Z)-pentadeca-3,6,9,12-tetraen-1-yl]-4-[(2Z,5Z,8Z,11Z)-tetradeca-2,5,8,11-tetraen-1-yl]oxetan-2-one + AMP + diphosphate
   enzyme: olefin beta-lactone synthetase (EC 6.1.3.1)
   note: natural substrates
   ids: MetaCyc RXN-18562
4. 3-[(3Z,6Z,9Z,12Z)-pentadeca-3,6,9,12-tetraen-1-yl]-4-[(2Z,5Z,8Z,11Z)-tetradeca-2,5,8,11-tetraen-1-yl]oxetan-2-one = hentriaconta-3,6,9,12,15,19,22,25,28-nonaene + CO2
   enzyme: cis-3-alkyl-4-alkyloxetan-2-one decarboxylase (EC 4.1.1.114)
   note: natural substrates
   ids: MetaCyc RXN-18563
Gene names in square brackets are Swiss-Prot proteins with that EC number.